Stimulus-secretion coupling in the pancreatic Beta-cell
Transcribing β-cell mitochondria in health and disease. Hindrik Mulder. Mol Metab. 2017 Sep;6(9):1040-1051. PMC5605719, F1

Stimulus-secretion coupling in the pancreatic β-cell. Glucose is transported into the β-cell via facilitated diffusion in proportion to its extracellular concentration. Metabolism in glycolysis and the tricarboxylic acid (TCA) cycle ensues. This leads to a rise in the ATP/ADP ratio and closing of an ATP-dependent K+-channel (KATP) in the plasma membrane. A voltage-dependent Ca2+-channel opens and triggers exocytosis of insulin. In addition, metabolic coupling factors (MCF) amplify insulin secretion. These are thought to be generated by metabolite cycles associated with the TCA cycle and the pentose phosphate pathway (PPP). MCFs may be NADPH, perhaps mediating its effect via cellular redox, glutamate or lipid moieties. AcCoa – acetyl-CoA; CA – citrate; ETC – electron transport chain; GLUT – glucose transporters; OAA – oxaloacetate; Ω – membrane polarization.
